L-valine biosynthesis in Nitratidesulfovibrio vulgaris (strain DSM 19637 / Miyazaki F) (Desulfovibrio vulgaris)

Class: Amino-acid biosynthesis

Sub-pathway: L-valine from pyruvate
Step 2 of 4: Ketol-acid reductoisomerase (NADP(+)), gene ilvC (DvMF_0155), UniProt B8DNQ9, EC 1.1.1.86
  (2R)-2,3-dihydroxy-3-methylbutanoate + NADP(+) = (2S)-2-acetolactate + NADPH + H(+) [RHEA:22068]
  (2R,3R)-2,3-dihydroxy-3-methylpentanoate + NADP(+) = (S)-2-ethyl-2-hydroxy-3-oxobutanoate + NADPH + H(+) [RHEA:13493]
  Cofactors: Mg(2+)
  Evidence for the pathway: by sequence model
Step 3 of 4: Dihydroxy-acid dehydratase, gene ilvD (DvMF_2034), UniProt B8DMM1, EC 4.2.1.9
  (2R)-2,3-dihydroxy-3-methylbutanoate => 3-methyl-2-oxobutanoate + H2O [RHEA:24809]
  (2R,3R)-2,3-dihydroxy-3-methylpentanoate => (S)-3-methyl-2-oxopentanoate + H2O [RHEA:27694]
  Cofactors: [2Fe-2S] cluster, Mg(2+)
  Evidence for the pathway: by sequence model
